Renaissance of complement therapeutics
The renaissance of complement therapeutics. Daniel Ricklin, et al. Nat Rev Nephrol. ;14(1):26-47. PMC5805379, F3

The complement cascade is initiated via pattern recognition proteins (PRPs) of the classical pathway (CP) and lectin pathway (LP) or via tick-over of the alternative pathway (AP). Formation of C3 convertases by any route leads to cleavage of C3 and opsonization of the activating surface with C3b. The AP also drives amplification of the initial complement response as C3b interacts with factor B (FB) and factor D (FD) to form new convertases. Insufficiently restricted opsonization enables generation of AP C5 convertases that cleave C5 and initiate the terminal pathway (TP), which leads to formation of membrane attack complexes (MACs). Regulator of complement activation (RCA) family proteins attenuate convertase assembly and shape immune responses by acting as cofactors for the regulatory protease factor I (FI) that degrades C3b to iC3b and C3dg. C3b and its degradation products bind to complement receptors and stimulate phagocytosis and/or immune signalling. The release of anaphylatoxins (C3a and C5a) during complement activation mediates the attraction and priming of immune cells and helps to orchestrate downstream inflammatory responses. Therapeutic complement inhibition can be achieved by preventing initiation in a pathway-specific manner, by controlling the activation and amplification of the response at the level of C3 or at the level of the CP and LP C3 convertase or by modulating specific effector pathways or functions. Major targets for complement therapeutics include C3, C5 and C5a receptor 1 (C5aR1). Ab, antibody; Bb, cleavage product formed from the degradation of FB; C2b, cleavage product formed from the degradation of C2; C3aR, C3a receptor; C3w, hydrolysed C3 (C3[H2O]); C4a, cleavage product formed from the degradation of C4; C4b, cleavage product formed from the degradation of C4; CR1–4, complement receptor type 1–4; C5b, cleavage product formed from the degradation of C5; GPCR, G protein-coupled receptor; MASP, mannose-binding lectin-associated serine protease; MBL, mannose-binding lectin; PAR1, proteinase-activated receptor 1; PAR4, proteinase-activated receptor 4.

Automatic matches of the figure's words to Homo sapiens gene names (unchecked): CR1, CR2, CP, C4A
